A biochemical reaction

Equation
5a,11a-Dehydrotetracycline + NADPH + H+ + Oxygen <=> 5a,11a-Dehydrooxytetracycline + NADP+ + H2O

Compounds
- H2O (C00001, H2O)
- NADPH (C00005, C21H30N7O17P3)
- NADP+ (C00006, C21H29N7O17P3)
- Oxygen (C00007, O2)
- H+ (C00080, H)
- 5a,11a-Dehydrotetracycline (C03206, C22H22N2O8)
- 5a,11a-Dehydrooxytetracycline (C18296, C22H22N2O9)

Substrate-product pairs
- 5a,11a-Dehydrotetracycline / 5a,11a-Dehydrooxytetracycline (RC02085)

Pathways
- Tetracycline biosynthesis (map00253)
- Biosynthesis of type II polyketide products (map01057)
- Metabolic pathways (map01100)
- Biosynthesis of secondary metabolites (map01110)

Modules
- Tetracycline/oxytetracycline biosynthesis, pretetramide => tetracycline/oxytetracycline (M00780)

The reaction described above: 5a,11a-dehydrotetracycline,NADPH:oxygen oxidoreductase (5-hydroxylating)
KEGG reaction R09198

Enzymes
- 5a,11a-dehydrotetracycline 5-monooxygenase (EC 1.14.13.234)

Orthologs
- anhydrotetracycline 6-monooxygenase / 5a,11a-dehydrotetracycline 5-monooxygenase (oxyS, cts8, K14256)
